KCNK16
Organism: Homo sapiens
Protein name: Potassium channel subfamily K member 16

Ligands in cell-cell communication lists:
1. CE(18:1(11Z)): listed by MetaLinksDB; metabolite inhibition
2. Isoflurane: listed by MetaLinksDB; metabolite activation
3. Nitric oxide: listed by MetaLinksDB; metabolite activation